Automatic matches of the figure's words to Homo sapiens gene names (unchecked): SIRT1, FOXO6, MTOR

Caption: Interplay between lifespan regulation and brain function. Schematic illustration depicts the unique duality of the brain to be both responsive to systemic lifespan regulation as well as serve as a central regulator of lifespan. Genetic studies have identified the FoxO family of transcription factors, Sirtuins and mTOR signaling pathway as molecular regulators that both promote longevity and mediate critical brain functions known to undergo age-related impairments such as learning and memory. Conversely, the brain has also been demonstrated to promote longevity through neuronal regulation, particularly via the hypothalamus region.
Paper: Aging and brain rejuvenation as systemic events. Jill Bouchard, et al. J Neurochem. 2015 Jan;132(1):5-19. PMC4301186, F1
Pathway figure: Interplay between lifespan regulation and brain function
